Ligand: GMFB
Organism: Homo sapiens
Protein name: Glia maturation factor beta

Receptors in cell-cell communication lists:
1. EGFR (Epidermal growth factor receptor): listed by NicheNet v1, Qiao 2014; predicted
2. ITPR3 (Inositol 1,4,5-trisphosphate-gated calcium channel ITPR3): listed by NicheNet v1, Qiao 2014; predicted
3. ANXA6 (Annexin A6): listed by NicheNet v1; predicted
4. MTNR1A (Melatonin receptor type 1A): listed by NicheNet v1; predicted
5. MTNR1B (Melatonin receptor type 1B): listed by NicheNet v1; predicted
6. THRAP3 (Thyroid hormone receptor-associated protein 3): listed by Qiao 2014
7. TUBB3 (Tubulin beta-3 chain): listed by Qiao 2014